A human signalling or metabolic network element (an asterisk marks a variant)

Definition:
Tyrosine -- TH -> L-Dopa

Steps:
1) Tyrosine (L-Tyrosine) is converted or moved to L-Dopa (3, 4-Dihydroxy-L-phenylalanine) by TH.

Metabolites:
* L-Tyrosine (C00082)
* 3,4-Dihydroxy-L-phenylalanine (C00355)

Genes:
* TH; tyrosine hydroxylase (GeneID 7054)

Name of this network: L-DOPA generation
KEGG network element N01036, Homo sapiens
Type: Reference

Network maps:
* Dopamine metabolism (nt06422)
* Parkinson disease (nt06463)

Pathways:
* Tyrosine metabolism (hsa00350)
* Dopaminergic synapse (hsa04728)

References:
* Segura-Aguilar J et al. Protective and toxic roles of dopamine in Parkinson's disease. J Neurochem 129:898-915 (2014) doi:10.1111/jnc.12686
* Jones DR et al. Targeting heat shock proteins to modulate alpha-synuclein toxicity. Ther Adv Neurol Disord 7:33-51 (2014) doi:10.1177/1756285613493469
